Ncor2 (MGI:MGI:1337080)
Organism: Mus musculus
Type: Gene Ontology causal activity model

Annotated activities:
- Ncor2 has DNA binding [direct assay: PMID 15681609]
- Ncor2 has chromatin binding; input Fabp4 [direct assay: PMID 19066220]
- Ncor2 has chromatin binding; input Cdkn1a [direct assay: PMID 18347093]
- Ncor2 has chromatin binding [direct assay: PMID 15832170]
- Ncor2 acts causally upstream of or within cell proliferation in forebrain (occurs in cerebral cortex; acts on population of myeloid lineage restricted progenitor cell) [mutant phenotype: PMID 17928865]
- Ncor2 acts causally upstream of or within negative regulation of transcription by RNA polymerase II (occurs in telencephalon; input Hes5) [mutant phenotype: PMID 17928865]
- Ncor2 acts causally upstream of or within telencephalon development (results in development of forebrain) [mutant phenotype: PMID 17928865]
- Ncor2 acts causally upstream of or within negative regulation of fat cell differentiation [mutant phenotype: PMID 19066220]
- Ncor2 acts causally upstream of or within glucose homeostasis [mutant phenotype: PMID 19066220]
- Ncor2 acts causally upstream of or within negative regulation of transcription by RNA polymerase II (occurs in telencephalon; input Kdm6b) [mutant phenotype: PMID 17928865]
- Ncor2 acts causally upstream of or within positive regulation of protein deacetylation (input Hdac3) [direct assay: PMID 17158926]
- Ncor2 acts causally upstream of or within forebrain development (results in development of forebrain) [mutant phenotype: PMID 17928865]
- Ncor2 acts causally upstream of or within in utero embryonic development [mutant phenotype: PMID 17928865]
- Ncor2 acts causally upstream of or within negative regulation of transcription by RNA polymerase II [sequence orthology: GO_REF:0000008]
- Ncor2 acts causally upstream of or within heart morphogenesis [genetic interaction: PMID 18347093]
- Ncor2 acts causally upstream of or within type I pneumocyte differentiation (occurs in lung) [genetic interaction: PMID 22001906]
- Ncor2 acts causally upstream of or within white fat cell differentiation (results in acquisition of features of white adipocyte) [mutant phenotype: PMID 19066220]
- Ncor2 acts causally upstream of or within negative regulation of transcription by RNA polymerase II (occurs in telencephalon; input Dll1) [mutant phenotype: PMID 17928865]
- Ncor2 acts causally upstream of or within negative regulation of transcription by RNA polymerase II (occurs in macrophage) [mutant phenotype: PMID 19299558]
- Ncor2 acts causally upstream of or within negative regulation of DNA-templated transcription [mutant phenotype: PMID 15870285]
- Ncor2 has protein binding; input Spen [physical interaction: PMID 15778499]
- Ncor2 has protein binding; input Hdac7 [physical interaction: PMID 10640276]
- Ncor2 has protein binding; input Nfe2l2 [physical interaction: PMID 15870285]
- Ncor2 has protein binding; input Cebpb [physical interaction: PMID 15870285]
- Ncor2 has protein binding; input Nr3c1 [physical interaction: PMID 15870285]
- Ncor2 has protein binding; input Nr6a1 [physical interaction: PMID 11702949]
- Ncor2 has protein binding; input Pparg [physical interaction: PMID 15681609]
- Ncor2 has protein binding; input Hdac5 [physical interaction: PMID 10640276]
- Ncor2 has sequence-specific DNA binding; input Dcx; occurs in telencephalon [direct assay: PMID 17928865]
- Ncor2 has sequence-specific DNA binding; input Gfap; occurs in telencephalon [direct assay: PMID 17928865]
- Ncor2 has sequence-specific DNA binding; input Kdm6b; occurs in telencephalon [direct assay: PMID 17928865]
- Ncor2 has sequence-specific DNA binding; input Dll1; occurs in telencephalon [direct assay: PMID 17928865]
- Ncor2 has sequence-specific DNA binding; input Hes5; occurs in telencephalon [direct assay: PMID 17928865]
- Ncor2 has transcription corepressor activity [genetic interaction: PMID 18347093]
Other statements:
- Ncor2 (located in nuclear body) [sequence orthology: GO_REF:0000008]
- Ncor2 (located in nucleus) [sequence orthology: GO_REF:0000008]
- Ncor2 (part of histone deacetylase complex) [direct assay: PMID 15832170]